MAP2K2
Type: protein
Organism: Homo sapiens
Identifier: P36507
Protein name: Dual specificity mitogen-activated protein kinase kinase 2

Curated causal relations that act on it:
1. ARAF (Serine/threonine-protein kinase A-Raf) up-regulates MAP2K2 by phosphorylation.
  Evidence (PMID 21779497; Homo sapiens): Active raf phosphorylates mek.
2. BRAF (Serine/threonine-protein kinase B-raf) up-regulates MAP2K2 by phosphorylation at Ser222 (VSGQLIDsMANSFVG), Ser226 (LIDSMANsFVGTRSY).
  Evidence (PMID 8668348; Homo sapiens, brain): We show that, consequently, b-raf interacts with mek-1 and mek-2 with a better affinity than does c-raf-1, thus strengthening the notion that b-raf is a stronger mek activator than c-raf-l.
3. MAP3K8 (Mitogen-activated protein kinase kinase kinase 8) up-regulates MAP2K2 by phosphorylation at Ser226 (LIDSMANsFVGTRSY), Ser222 (VSGQLIDsMANSFVG).
  Evidence (PMID 15466476; Homo sapiens, HEK-293 cell): Cot proteins were used in an in vitro kinase assay using mek as a substrate. Samples were analyzed by western blotting. As seen in the cascade activity assay only wild-type cot was active against mekregulation of cot is of great interest to the signaling field since the cot/mek/erk pathway potentially plays a role in the etiology of inflammatory autoimmune diseases.
4. PDPK1 (3-phosphoinositide-dependent protein kinase 1) up-regulates MAP2K2 by phosphorylation at Ser226 (LIDSMANsFVGTRSY).
  Evidence (PMID 15175348; Homo sapiens): The identified pdk1 phosphorylation sites in mek1 and mek2 are ser222 and ser226, respectively, and are known to be essential for full activation.
5. RAF1 (RAF proto-oncogene serine/threonine-protein kinase) up-regulates MAP2K2 by phosphorylation at Ser226 (LIDSMANsFVGTRSY), Ser222 (VSGQLIDsMANSFVG).
  Evidence (PMID 8157000; Homo sapiens; Catalyzes the concomitant phosphorylation of a threonine and a tyrosine residue in a Thr-Glu-Tyr sequence located in MAP kinases.): To understand the mechanism of activation of MAPKK, we have identified Ser217 and Ser221 of MAPKK1 as the sites phosphorylated by p74raf-1.
6. 2-(2-amino-3-methoxyphenyl)chromen-4-one (chemical) down-regulates MAP2K2 by chemical inhibition.
  Evidence (Other; Homo sapiens; Selleck)
  Evidence (PMID 11160424; Homo sapiens, neuron, brain): The mek1/2 inhibitors pd98059, sl327, and u0126 have been extensively used to implicate erk1/2 in neuroplasticity.
7. 2-(2-chloro-4-iodoanilino)-N-(cyclopropylmethoxy)-3,4-difluorobenzamide (chemical) down-regulates the activity of MAP2K2 by chemical inhibition.
  Evidence (PMID 22037378; in vitro): Our data set represents the most detailed comprehensive assessment of the reactivity of known and clinical kinase inhibitors across the kinome published to date.   The data also show that for at least 15 of the 27 kinases that are the primary, intended targets for the compounds tested and that are represented in the assay panel, selective inhibitors, as assessed by both absolute selectivity across the kinome and selectivity relative to the primary target, are among the 72 tested here.
8. 2-(2-chloro-4-iodoanilino)-N-(cyclopropylmethoxy)-3,4-difluorobenzamide (chemical) down-regulates MAP2K2 by chemical inhibition.
  Evidence (Other; Homo sapiens; Selleck)
9. N-[(2S)-2,3-dihydroxypropyl]-3-(2-fluoro-4-iodoanilino)-4-pyridinecarboxamide (chemical) down-regulates MAP2K2 by chemical inhibition.
  Evidence (Other; Homo sapiens; Selleck)
10. PD318088 (chemical) down-regulates MAP2K2 by chemical inhibition.
  Evidence (Other; Homo sapiens; Selleck)
11. SL-327 (chemical) down-regulates MAP2K2 by chemical inhibition.
  Evidence (PMID 11160424; Homo sapiens): The mek1/2 inhibitors pd98059, sl327, and u0126 have been extensively used to implicate erk1/2 in neuroplasticity
12. U0126 (chemical) down-regulates MAP2K2 by chemical inhibition.
  Evidence (PMID 9873633; Homo sapiens): The mek1/2 inhibitors pd98059, sl327, and u0126 have been extensively used to implicate erk1/2 in neuroplasticity. U0126 was found to functionally antagonize ap-1 transcriptional activity via noncompetitive the dual specificity kinase mek with an ic50 of 0.07 microm for mek 1 and 0.06 microm for mek 2.
  Evidence (PMID 11160424; Homo sapiens): The mek1/2 inhibitors pd98059, sl327, and u0126 have been extensively used to implicate erk1/2 in neuroplasticity. U0126 was found to functionally antagonize ap-1 transcriptional activity via noncompetitive the dual specificity kinase mek with an ic50 of 0.07 microm for mek 1 and 0.06 microm for mek 2.
13. U0126.EtOH (chemical) down-regulates MAP2K2 by chemical inhibition.
  Evidence (Other; Homo sapiens; Selleck)
14. selumetinib (chemical) down-regulates the activity of MAP2K2 by chemical inhibition.
  Evidence (PMID 22037378; in vitro): Our data set represents the most detailed comprehensive assessment of the reactivity of known and clinical kinase inhibitors across the kinome published to date.   The data also show that for at least 15 of the 27 kinases that are the primary, intended targets for the compounds tested and that are represented in the assay panel, selective inhibitors, as assessed by both absolute selectivity across the kinome and selectivity relative to the primary target, are among the 72 tested here.
15. trametinib (chemical) down-regulates MAP2K2 by chemical inhibition.
  Evidence (Other; Homo sapiens; Selleck)
16. trametinib (chemical) down-regulates the activity of MAP2K2 by chemical inhibition.
  Evidence (PMID 26347206; Homo sapiens): Trametinib (Mekinist™) is a reversible and highly selective allosteric inhibitor of MEK1 and MEK2 with anticancer activity against metastatic melanoma carrying the BRAF V600 mutation.
17. PPP2CA (Serine/threonine-protein phosphatase 2A catalytic subunit alpha isoform) down-regulates MAP2K2 by dephosphorylation.
  Evidence (PMID 20626350; Homo sapiens): In particular, p38 mapk activity stimulates the physical association between ppa2 and mkk1/2- erk1/2 complex, leading to mkk1/2 dephosphorilation by pp2a.